Receptor: ABCA7
Organism: Homo sapiens
Protein name: Phospholipid-transporting ATPase ABCA7

Ligands in cell-cell communication lists:
APOA1 (Apolipoprotein A-I): listed by NicheNet v1; predicted
RET (Proto-oncogene tyrosine-protein kinase receptor Ret): listed by NicheNet v1; predicted